Organism: not recorded

Subunits:
Muscle-specific beta 1 integrin-binding protein 2 (mibp2, UniProt Q7ZUR6)
Nicotinamide riboside kinase 1 (nmrk1, UniProt Q5BJ19)
Mibp protein (mibp, UniProt Q7ZW81)

Reactions catalysed:
Adenosine triphosphate + Nicotinamide riboside => Adenosine diphosphate + Nicotinamide ribotide

Enzyme or complex: Ribosylnicotinamide kinase